MNXR112650: R09213

Reaction: NADH + H(+) + 4,6-Dichloro-3-methylcatechol = 4,6-Dichloro-3-methyl-cis-1,2-dihydroxycyclohexa-3,5-diene + NAD(+)
Mass and charge balanced.
Compounds:
- NADH (MNXM10; chebi:57945), C21H27N7O14P2, charge -2, SMILES NC(=O)C1=CN([C@@H]2O[C@H](COP(=O)([O-])OP(=O)([O-])OC[C@H]3O[C@@H](N4C=NC5=C4N=CN=C5N)[C@H](O)[C@@H]3O)[C@@H](O)[C@H]2O)C=CC1
- H(+) (MNXM1; mnx:PROTON), H, charge 1, SMILES [H+]
- 4,6-Dichloro-3-methylcatechol (MNXM6864; chebi:81653), C7H6Cl2O2, charge 0, SMILES CC1=C(O)C(O)=C(Cl)C=C1Cl
- 4,6-Dichloro-3-methyl-cis-1,2-dihydroxycyclohexa-3,5-diene (MNXM164282; chebi:81652), C7H8Cl2O2, charge 0, SMILES CC1=C(Cl)C=C(Cl)[C@H](O)[C@@H]1O
- NAD(+) (MNXM8; chebi:57540), C21H26N7O14P2, charge -1, SMILES NC(=O)C1=CC=C[N+]([C@@H]2O[C@H](COP(=O)([O-])OP(=O)([O-])OC[C@H]3O[C@@H](N4C=NC5=C4N=CN=C5N)[C@H](O)[C@@H]3O)[C@@H](O)[C@H]2O)=C1
EC numbers: 1.3.1.-

The same reaction in each source database:
- KEGG R09213: 4,6-Dichloro-3-methyl-cis-1,2-dihydroxycyclohexa-3,5-diene + NAD+ <=> 4,6-Dichloro-3-methylcatechol + NADH + H+
- ModelSEED rxn16075 (R09213): NAD + 4,6-Dichloro-3-methyl-cis-1,2-dihydroxycyclohexa-3,5-diene = NADH + H+ + 4,6-Dichloro-3-methylcatechol
